RHEA:79519: a ganglioside Ac-O-7-GD3(d18:1(4E)) = a ganglioside Ac-O-8-GD3(d18:1(4E))

Participants:
- a ganglioside Ac-O-7-GD3(d18:1(4E)) [α-N-acetyl-7-O-acetylneuraminosyl-(2→8)-α-N-acetylneuraminosyl-(2→3)-β-D-galactosyl-(1→4)-β-D-glucosyl-(1↔1)-ceramide(d18:1(4E))(2−)]: CHEBI:228242; formula C55H90N3O30R, charge -2; SMILES *C(=O)N[C@@H](CO[C@@H]1O[C@H](CO)[C@@H](O[C@@H]2O[C@H](CO)[C@H](O)[C@H](O[C@]3(C(=O)[O-])C[C@H](O)[C@@H](NC(C)=O)[C@H]([C@H](O)[C@@H](CO)O[C@]4(C(=O)[O-])C[C@H](O)[C@@H](NC(C)=O)[C@H]([C@H](OC(C)=O)[C@H](O)CO)O4)O3)[C@H]2O)[C@H](O)[C@H]1O)[C@H](O)/C=C/CCCCCCCCCCCCC
- a ganglioside Ac-O-8-GD3(d18:1(4E)) [α-N-acetyl-8-O-acetylneuraminosyl-(2→8)-α-N-acetylneuraminosyl-(2→3)-β-D-galactosyl-(1→4)-β-D-glucosyl-(1↔1)-ceramide(d18:1(4E))(2−)]: CHEBI:230458; formula C55H90N3O30R, charge -2; SMILES *C(=O)N[C@@H](CO[C@@H]1O[C@H](CO)[C@@H](O[C@@H]2O[C@H](CO)[C@H](O)[C@H](O[C@]3(C(=O)[O-])C[C@H](O)[C@@H](NC(C)=O)[C@H]([C@H](O)[C@@H](CO)O[C@]4(C(=O)[O-])C[C@H](O)[C@@H](NC(C)=O)[C@H]([C@H](O)[C@@H](CO)OC(C)=O)O4)O3)[C@H]2O)[C@H](O)[C@H]1O)[C@H](O)/C=C/CCCCCCCCCCCCC
Reaction SMILES (left to right): *C(=O)N[C@@H](CO[C@@H]1O[C@H](CO)[C@@H](O[C@@H]2O[C@H](CO)[C@H](O)[C@H](O[C@]3(C(=O)[O-])C[C@H](O)[C@@H](NC(C)=O)[C@]([H])([C@H](O)[C@@H](CO)O[C@]4(C(=O)[O-])C[C@H](O)[C@@H](NC(C)=O)[C@]([H])([C@H](OC(C)=O)[C@H](O)CO)O4)O3)[C@H]2O)[C@H](O)[C@H]1O)[C@H](O)/C=C/CCCCCCCCCCCCC>>*C(=O)N[C@@H](CO[C@@H]1O[C@H](CO)[C@@H](O[C@@H]2O[C@H](CO)[C@H](O)[C@H](O[C@]3(C(=O)[O-])C[C@H](O)[C@@H](NC(C)=O)[C@]([H])([C@H](O)[C@@H](CO)O[C@]4(C(=O)[O-])C[C@H](O)[C@@H](NC(C)=O)[C@]([H])([C@H](O)[C@@H](CO)OC(C)=O)O4)O3)[C@H]2O)[C@H](O)[C@H]1O)[C@H](O)/C=C/CCCCCCCCCCCCC
Status: approved, chemically balanced.
Comment: This reaction can occur spontaneously.
Specific form of: a ganglioside Ac-O-7-GD3 = a ganglioside Ac-O-8-GD3 (RHEA:79515)

Literature: PMID:18677580
